Escherichia_coli_MG1655_HMOs (BioModels MODEL2405300001): Biosynthesis of type II polyketide products
Organism: Escherichia coli
1 reaction and 2 genes.
The model assigns no subsystems; reactions are grouped by the KEGG pathway of their KEGG reaction, so a group may be only a fragment of its pathway.

1. FMN reductase (FMNRx), EC 1.5.1.-, 1.5.1.36, 1.5.1.39, 1.5.1.41, 1.5.1.42
   FMN C17H19N4O9P + H+ + NADH -> Reduced FMN + NAD+  (cytosol)
   Genes: NP_415457.1 or NP_418286.1

Genes: NP_415457.1, NP_418286.1